Nlgn2 (MGI:MGI:2681835)
Organism: Mus musculus
Type: Gene Ontology causal activity model

Annotated activities:
- Nlgn2 acts causally upstream of or within gephyrin clustering involved in postsynaptic density assembly (occurs in CA1 pyramidal cell layer) [RNAi: PMID 29107521]
- Nlgn2 acts causally upstream of or within neurotransmitter-gated ion channel clustering (input Slc32a1) [direct assay: PMID 29107521]
- Nlgn2 acts causally upstream of or within regulation of respiratory gaseous exchange by nervous system process [genetic interaction: PMID 16982420]
- Nlgn2 acts causally upstream of or within modulation of chemical synaptic transmission [genetic interaction: PMID 16982420]
- Nlgn2 acts causally upstream of or within synaptic transmission, GABAergic (occurs in CA1 pyramidal cell layer) [mutant phenotype: PMID 29107521]
- Nlgn2 acts causally upstream of or within protein localization to cell surface (occurs in neuron; occurs in hippocampus; input Slitrk3) [RNAi: PMID 29107521]
- Nlgn2 acts causally upstream of or within gephyrin clustering involved in postsynaptic density assembly (occurs in neuron; occurs in hippocampus) [RNAi: PMID 29107521]
- Nlgn2 acts causally upstream of or within synapse organization [sequence orthology: PMID 15681343]
- Nlgn2 acts causally upstream of or within synaptic transmission, GABAergic (occurs in hippocampus; occurs in neuron) [genetic interaction: PMID 29107521]
- Nlgn2 acts causally upstream of or within gephyrin clustering involved in postsynaptic density assembly (occurs in hippocampus; occurs in neuron) [genetic interaction: PMID 29107521]
- Nlgn2 has protein binding; input Slitrk3; occurs in hippocampus [physical interaction: PMID 29107521]
- Nlgn2 has protein binding; input Gphn; occurs in hippocampus [physical interaction: PMID 29107521]
- Nlgn2 has protein binding; input Nrxn1 [physical interaction: PMID 29107521]
Other statements:
- Nlgn2 (located in GABA-ergic synapse) [direct assay: PMID 29107521]
- Nlgn2 (located in cell surface (part of neuron; part of hippocampus)) [direct assay: PMID 29107521]
- Nlgn2 (located in synapse) [direct assay: PMID 15681343]
- protein localization to cell surface (occurs in hippocampus) [direct assay: PMID 29107521]
- protein localization to cell surface (occurs in hippocampus) [mutant phenotype: PMID 29107521]
- synaptic transmission, GABAergic (occurs in hippocampus) [direct assay: PMID 29107521]
- synaptic transmission, GABAergic (occurs in hippocampus) [mutant phenotype: PMID 29107521]